Ppp1r12a (MGI:MGI:1309528)
Organism: Mus musculus
Type: Gene Ontology causal activity model

Annotated activities:
- Ppp1r12a acts causally upstream of or within regulation of nucleocytoplasmic transport [PMID 17369396]
- Ppp1r12a acts causally upstream of or within cellular response to xenobiotic stimulus [PMID 18524939]
- Ppp1r12a acts causally upstream of or within protein dephosphorylation [PMID 17369396]